Caption: Schematic summary of the primary formation pathways of S-nitrosothiols. Nitric oxide can be synthesized by nitric oxide synthases and by non-enzymatic mechanisms involved in the enterosalivary cycle of nitrate [72]. It can also be produced as a result of enzymatic nitrite reductase activity of deoxyhemoglobin, endothelial alpha globin, xanthine oxidoreductase (XOR), aldehyde oxidase (AO), sulfite oxidase (SO), and moonlighting enzyme mitochondrial amidoxime-reducing component (mARC) [61,62,63,64,65,66,67]. Once formed, NO can react with various protein substrates containing residues of the amino acid cysteine, which can be nitrosated producing S-nitrosoproteins (nitrosothiols). Subsequently, S-transnitrosation reaction can transfer the nitro group from one thiol group to another, thus nitrosating other proteins. Such nitrosation reactions can be catalyzed by metalloproteins such as cytochrome C, ceruloplasmin, and iron–sulfur centers [73]. This molecular modification produced by nitrosation alters the function of proteins, modulating their activity. Parts of the figure were drawn using pictures from Servier Medical Art. Servier Medical Art by Servier is licensed under a Creative Commons Attribution 4.0 unported license
Paper: Facilitating Nitrite-Derived S-Nitrosothiol Formation in the Upper Gastrointestinal Tract in the Therapy of Cardiovascular Diseases. Mila Silva-Cunha, et al. Antioxidants (Basel). 2024 Jun;13(6). PMC11200996, F2
Pathway figure: Schematic summary of the primary formation pathways of S-nitrosothiols
